A pathway in Saccharomyces cerevisiae.

Steps of the pathway:
- UTP is converted to UDP-D-glucose + pyrophosphate (catalysed by (UGP1, YHL012W))
- UDP-D-glucose + H₂O + NAD is converted to UDP-D-glucuronate + NADH
- fructose-6-phosphate is converted to mannose-6-phosphate (catalysed by PMI40)
- mannose-6-phosphate is converted to mannose-1-phosphate (catalysed by SEC53)
- mannose-1-phosphate + GDP is converted to GDP-mannose + phosphate (catalysed by PSA1)
- GDP-mannose is converted to GDP-4-dehydro-6-deoxy-D-mannose + H₂O
- GDP-4-dehydro-6-deoxy-D-mannose is converted to GDP-4-dehydro-6-L-deoxygalactose
- GDP-4-dehydro-6-L-deoxygalactose + H⁺ + NADPH is converted to guanosine diphosphate fucose + NADP
- alpha-D-Galactose + ATP is converted to Alpha-D-Galactose-1-Phosphate + ADP (catalysed by GAL1)
- Alpha-D-Galactose-1-Phosphate is converted to UDP-galactose + glucose-1-phosphate (catalysed by GAL7)
- UDP-galactose is converted to UDP-D-glucose (catalysed by GAL10)

Also drawn, without a connecting line: colanic acid

Gene products (8): GAL10, PMI40, UGP1, SEC53, YHL012W, GAL7, GAL1, PSA1

Small molecules: UDP-D-glucose (Wikidata Q27102800), UTP (CHEBI:46398), NAD (CHEBI:13389), GDP-mannose (CHEBI:84880), NADP (CHEBI:44409), GDP-4-dehydro-6-L-deoxygalactose, H₂O (CHEBI:15377), GDP-4-dehydro-6-deoxy-D-mannose (CHEBI:16955), UDP-galactose (Wikidata Q259015), UDP-D-glucuronate (CHEBI:17200), alpha-D-Galactose (CHEBI:28061), H⁺ (CHEBI:15378), Alpha-D-Galactose-1-Phosphate (Wikidata Q3082858), UDP-D-glucose (CHEBI:46229), phosphate (CAS 14265-44-2), guanosine diphosphate fucose (CAS 15839-70-0), NADPH (CAS 53-57-6), mannose-6-phosphate (CHEBI:43896), glucose-1-phosphate (CHEBI:16077), pyrophosphate (CAS 2466-09-3), colanic acid (CHEBI:60963), NADH (HMDB0001487), mannose-1-phosphate (CHEBI:35374), GDP (CAS 146-91-8), ATP (CAS 1927-31-7), fructose-6-phosphate (PubChem-compound 15648788), ADP (CAS 58-64-0)

This is the pathway: Colanic acid building blocks biosynthesis
Saccharomyces cerevisiae pathway, WikiPathways WP121
Classified as: classic metabolic pathway

Colanic acid (or M antigen) is a type of extracellular polysaccharide. It consists of a polyanionic heteropolysaccharide that contains a nonstoichiometric combination of sugars such as D-glucose, L-fucoses, D-galactose, and D-glucuronate, which are decorated with O-acetyl and pyruvate side chains. Before assembly, the sugars must be activated in the form of nucleotide sugars. The process of assembling the colanic acid polysaccharide repeat takes place on the membrane lipid through a series of glycosyl transferases on the cytoplasmic side of the inner membrane. Once the single repeat is assembled, it is flipped to the periplasmic side and polymerized by the Wzy-dependent pathway.